# Cell projection
Organism: Homo sapiens
Source: UniProt keyword, keyword

Members (1320):
- 2, AAK1, ABCA4, ABCA7, ABHD17A, ABHD17B, ABHD17C, ABHD2, ABI1, ABI2, ABITRAM, ABR, ACE2, ACTN1, ACTR2, ACTR3, ACTR3B, ADAM10, ADAM11, ADAM15, ADAM22, ADCY10, ADCY3, ADCY5, ADCY6, ADCY8, ADGB, ADGRA2, ADGRB1, ADGRE2, ADGRL1, ADGRL3, ADGRV1, AFAP1L1, AGBL2, AGBL4, AGER, AHI1, AIF1, AIF1L, AJM1, AK7, AK8, AK9, AKAP3, AKAP4, AKAP5, ALCAM, ALDH1A1, ALMS1
- ALPK1, AMIGO1, AMOTL2, ANGPTL3, ANK3, ANKMY2, ANKRD24, ANKRD28, ANKS1A, ANKS1B, ANKS3, ANKS4B, ANKS6, ANLN, ANO1, ANTXR1, ANXA1, APBB1, APBB1IP, APC, APP, APPL1, APPL2, AQP4, ARAP1, ARAP3, ARC, ARF6, ARFGEF2, ARHGAP24, ARHGAP31, ARHGAP32, ARHGAP35, ARHGAP44, ARHGAP45, ARHGEF15, ARHGEF2, ARHGEF26, ARHGEF4, ARHGEF5, ARHGEF6, ARHGEF7, ARL13B, ARL2BP, ARL3, ARL4C, ARL6, ARL8A, ARL8B, ARMC9
- ARPC2, ARPC3, ARPC4, ARPC5, ARPIN, ARR3, ARRB1, ASIC1, ATAT1, ATCAY, ATL1, ATOH7, ATP1A1, ATP2B1, ATP2B3, ATP2B4, ATP6AP2, ATP6V1D, ATP7A, ATP8A2, ATP8B1, ATXN10, ATXN1L, AURKA, AUTS2, AVIL, AZIN2, B4GALT1, B9D1, B9D2, BACE1, BAIAP2, BASP1, BBIP1, BBOF1, BBS1, BBS10, BBS12, BBS2, BBS4, BBS5, BBS7, BBS9, BCAR1, BCR, BIN2, BRSK1, BRWD1, BSG, BSN
- BTBD8, C11orf42, C11orf97, C2CD3, C2CD5, C2CD6, C4A, C4B, C9orf72, CA9, CABCOCO1, CABP4, CABS1, CABYR, CACNA1C, CADM2, CADPS2, CALB2, CALM1, CALML4, CAMK2A, CAMK2N1, CAMKK2, CAMSAP2, CAMSAP3, CAPG, CAPRIN1, CARMIL1, CARMIL2, CASC3, CASP8, CATSPER1, CATSPER2, CATSPER3, CATSPER4, CATSPERB, CATSPERD, CATSPERE, CATSPERG, CATSPERZ, CBARP, CBL, CBY1, CBY3, CC2D2A, CCDC120, CCDC13, CCDC146, CCDC172, CCDC181
- CCDC34, CCDC38, CCDC39, CCDC40, CCDC42, CCDC61, CCDC65, CCDC66, CCDC88A, CCP110, CCSAP, CCT4, CCT8, CD177, CD2AP, CD302, CD44, CDC14A, CDC42, CDC42BPA, CDC42BPB, CDC42SE2, CDHR2, CDHR5, CDK10, CDK20, CDK5, CDK5R1, CDK6, CDKL5, CEACAM1, CEACAM20, CEP104, CEP126, CEP131, CEP15, CEP19, CEP20, CEP250, CEP290, CEP295NL, CEP350, CEP41, CEP43, CEP78, CETN1, CFAP100, CFAP107, CFAP119, CFAP126
- CFAP141, CFAP144, CFAP144P1, CFAP157, CFAP161, CFAP184, CFAP20, CFAP206, CFAP210, CFAP221, CFAP251, CFAP263, CFAP276, CFAP298, CFAP300, CFAP337, CFAP36, CFAP410, CFAP43, CFAP44, CFAP45, CFAP46, CFAP47, CFAP52, CFAP53, CFAP54, CFAP57, CFAP58, CFAP61, CFAP65, CFAP68, CFAP69, CFAP70, CFAP73, CFAP74, CFAP77, CFAP90, CFAP91, CFAP95, CFAP99, CFL1, CIB1, CIB2, CIBAR1, CIBAR2, CILK1, CIMAP1A, CIMAP1B, CIMIP1, CIMIP2A
- CIMIP2B, CIMIP2C, CIMIP3, CIMIP4, CIMIP5, CIMIP6, CIMIP7, CLASP2, CLCN2, CLCN3, CLEC4E, CLIC5, CLIP1, CLRN2, CLSTN1, CLSTN2, CLSTN3, CLUAP1, CLXN, CNGA2, CNGA4, CNGB1, CNIH2, CNR1, CNR2, CNTNAP2, CNTNAP4, COBL, COQ6, CORO1C, CPEB1, CPEB3, CPEB4, CPLANE1, CPLANE2, CPLX1, CPLX2, CPNE5, CPNE6, CPT1C, CRB1, CRIPT, CRMP1, CROCC, CSNK1A1, CSPG4, CSPP1, CT55, CTNNA2, CTNNB1
- CTNND2, CTTN, CTTNBP2, CTTNBP2NL, CUL3, CYB5D1, CYFIP1, CYLD, CYP46A1, CYS1, CYTH2, DAAM1, DAB2IP, DAGLA, DAO, DAW1, DBN1, DBNL, DCDC2, DCDC2C, DCX, DDN, DDX3X, DEF6, DENND1A, DGKI, DGKZ, DHX36, DIAPH1, DIP2A, DIP2B, DLD, DLG2, DLG4, DLG5, DMTN, DMWD, DNAAF1, DNAAF11, DNAAF19, DNAAF4, DNAH1, DNAH10, DNAH11, DNAH12, DNAH14, DNAH17, DNAH2, DNAH3, DNAH5
- DNAH6, DNAH7, DNAH8, DNAH9, DNAI1, DNAI2, DNAI4, DNAI7, DNAJB13, DNAL1, DNAL4, DNALI1, DNHD1, DNM1, DNM2, DOCK10, DOCK4, DOCK5, DOCK7, DOCK8, DPEP1, DPP4, DPYSL3, DRC1, DRC12, DRC3, DRC7, DRD1, DRP2, DSCAM, DST, DTNB, DUSP21, DUSP3, DYDC1, DYNC2H1, DYNC2I1, DYNC2I2, DYNC2LI1, DYNLT4, DZANK1, DZIP1, DZIP1L, EFCAB2, EFCAB6, EFCAB7, EFCAB9, EFHB, EFHC1, EFHC2
- EGFLAM, EHD1, EHD3, ELAVL4, ELFN1, ELMOD3, ELOVL5, EMX2, ENAH, ENKD1, ENKUR, ENTR1, EPHA2, EPHA4, EPHA5, EPHA8, EPHB1, EPHB2, EPHB3, EPPK1, EPS8, EPS8L2, ERBB2, ERC1, ERC2, ERICH3, ERO1A, ESPN, ESPNL, EVC, EVC2, EVL, EXOC3, EXOC4, EXOC6, EXOC8, EYS, EZR, FAM107A, FAM149B1, FAM161A, FAM168B, FAM89B, FANK1, FAP, FARP1, FBXL13, FBXO45, FCHSD1, FCHSD2
- FCRL3, FER, FERMT1, FERMT2, FERMT3, FFAR4, FGD1, FGD2, FGD4, FGD5, FGF13, FGR, FHAD1, FHDC1, FHOD1, FKBP15, FKBP4, FLACC1, FLCN, FLII, FLNA, FLRT1, FLRT3, FMNL1, FMR1, FRMD7, FRMPD4, FSCB, FSCN1, FSCN2, FUZ, FXR1, FZD5, GABBR1, GABRA2, GABRG2, GAD2, GAP43, GARIN2, GARS1, GAS2L2, GAS8, GDPD5, GIT1, GLDN, GLI2, GLI3, GLRA1, GLRA2, GLRA3
- GLRB, GNAS, GNAT1, GNAT2, GOPC, GPER1, GPHN, GPM6A, GPR157, GPR158, GPR161, GPR179, GPR37, GPR37L1, GPR88, GPRIN1, GRB7, GRIA1, GRIA4, GRIK4, GRIK5, GRIN2A, GRIN2B, GRIP1, GRIPAP1, GRK1, GRK2, GRK3, GRM1, GRM2, GRM6, GRP, GRXCR1, GRXCR2, GUCA1A, GUCA1B, GUCY2D, GUCY2F, HAP1, HCK, HDAC6, HLA-G, HNRNPK, HOATZ, HOMER1, HOMER2, HTR1A, HTR2A, HVCN1, HYDIN
- HYLS1, ICAM2, IFIT5, IFT122, IFT140, IFT172, IFT20, IFT22, IFT25, IFT27, IFT43, IFT46, IFT52, IFT56, IFT57, IFT70A, IFT70B, IFT74, IFT80, IFT81, IFT88, IGF2BP1, IGHMBP2, IL1RAPL1, IL31RA, ILK, IMPG1, IMPG2, INPP5A, INPP5E, INPPL1, INTU, INVS, IQCA1, IQCD, IQCE, IQCG, IQCJ-SCHIP1, IQUB, IRGC, IRGM, ITGA3, ITGB1, ITGB1BP1, ITGB3, ITSN1, IZUMO1R, JADE1, KANK1, KATNIP
- KCNA1, KCNA2, KCNA4, KCNAB2, KCNB1, KCNB2, KCNC1, KCNC2, KCNC3, KCND2, KCND3, KCNE3, KCNH1, KCNIP1, KCNK1, KCNK2, KCNK4, KCNK9, KCNN4, KCNU1, KCTD12, KCTD16, KCTD8, KIAA0586, KIAA1549, KIF13B, KIF17, KIF18A, KIF19, KIF1A, KIF20B, KIF21A, KIF21B, KIF27, KIF3A, KIF3B, KIF5C, KIF7, KIF9, KITLG, KIZ, KLC1, KLHL2, KLHL20, KLHL24, KLHL41, KNDC1, KPTN, KSR1, L1CAM
- LAMP5, LAPTM4B, LCA5, LCP1, LDB3, LGI3, LHFPL4, LIMA1, LIMK1, LINC02914, LLGL1, LMTK3, LOXHD1, LPXN, LRFN3, LRGUK, LRIT1, LRIT3, LRP2, LRRC23, LRRC46, LRRC4B, LRRC56, LRRK2, LUZP1, LY6G6D, LYAR, LYNX1, LYPD6, LYZL4, LYZL6, LZTS1, LZTS3, MACF1, MACIR, MACO1, MADD, MAGI2, MAK, MAP1B, MAP2, MAP6, MAP7D2, MAPK15, MAPK8IP3, MAPT, MARK1, MARK2, MARK3, MARK4
- MAST1, MAX, MCC, MCOLN1, MEFV, MEGF10, METTL5, MICAL3, MICALL1, MICALL2, MINK1, MKLN1, MKS1, MLF1, MNS1, MOK, MORN4, MORN5, MOSMO, MPDZ, MPP1, MPP2, MRI1, MROH2B, MSN, MT-RNR2, MTM1, MTMR2, MTMR6, MTMR9, MTSS2, MUC20, MXRA8, MYCBP2, MYH10, MYLK, MYO10, MYO15A, MYO1C, MYO1D, MYO1G, MYO3A, MYO3B, MYO6, MYO7B, MYO9A, MYOC, MYOZ1, N4BP3, NCDN
- NCKAP1, NDFIP1, NDRG2, NECAB2, NECTIN1, NEDD9, NEFH, NEFL, NEFM, NEK3, NEK4, NEK5, NEK8, NEU4, NEURL1, NF2, NGDN, NGEF, NGFR, NHERF1, NHS, NLGN2, NMB, NME2, NME3, NME5, NME7, NME9, NMNAT2, NOS1, NOS1AP, NOX1, NPHP1, NPHP3, NPHP4, NPPA, NR1D1, NRBP1, NRCAM, NRDC, NRSN1, NRXN1, NRXN2, NRXN3, NSG1, NSG2, NSMF, NTRK2, NUBP1, NUBP2
- NXNL1, OCRL, ODAD1, ODAD2, ODAD3, ODAD4, ODF1, ODF2, ODF2L, OFD1, OGT, OLFM1, OPHN1, OPN1SW, OPN4, OPRM1, OSBPL3, OTOF, OTOP1, PABPC1, PACRG, PACSIN1, PACSIN2, PAK1, PALLD, PALM, PALMD, PALS1, PARD6A, PARVB, PCARE, PCDH8, PCLO, PCM1, PDC, PDCL, PDE4A, PDE4C, PDE6A, PDE6B, PDE6D, PDE9A, PDGFRA, PDLIM4, PDLIM5, PDPN, PDXP, PDZD7, PEAR1, PEX6
- PHACTR4, PHLDB2, PI4K2A, PIERCE1, PIERCE2, PIEZO1, PIP4K2A, PIP5K1A, PIP5K1C, PJVK, PKD1, PKD1L1, PKD2, PKD2L1, PKHD1, PKHD1L1, PKN2, PLA2G6, PLAUR, PLCE1, PLCG1, PLEC, PLEK2, PLEKHG5, PLEKHG6, PLEKHH2, PLK2, PLPPR1, PLS1, PLXND1, PMFBP1, PNLIPRP2, POC1A, POC1B, PODXL, PPEF2, PPFIA2, PPP1R16B, PPP1R9B, PPP2R1A, PPP3CA, PRCD, PRKACA, PRKCG, PRKN, PROM1, PROM2, PRPH, PRPH2, PRR7
- PRRT2, PSD, PSD2, PSD3, PSD4, PSEN1, PSTPIP1, PTCHD1, PTCHD3, PTEN, PTK2, PTK2B, PTK6, PTPN12, PTPN13, PTPN23, PTPRH, PTPRJ, PTPRN, PTPRQ, PTPRS, QRICH2, RAB10, RAB11FIP2, RAB13, RAB17, RAB21, RAB22A, RAB25, RAB28, RAB34, RAB37, RAB3A, RAB3IP, RAB40B, RAB5A, RAB8A, RABEP2, RABL2B, RAC1, RAC3, RACK1, RAP2A, RAPH1, RASGRP2, RBM3, RCVRN, RD3, RDX, RGS12
- RGS14, RGS8, RHO, RHOA, RHOU, RIBC1, RIBC2, RIGI, RILPL1, RILPL2, RIMS1, RIMS2, RINL, RIPOR2, RNF112, RNF6, ROBO1, ROCK1, ROGDI, ROM1, ROPN1, ROPN1B, ROPN1L, ROR1, RP1, RP1L1, RP2, RPGR, RPGRIP1, RPGRIP1L, RPH3A, RRP7A, RSPH1, RSPH10B, RSPH10B2, RSPH14, RSPH3, RSPH4A, RSPH6A, RSPH9, RTN4R, RTN4RL1, RTN4RL2, RTTN, RUFY3, S100P, SAG, SAMD4A, SAMSN1, SARM1
- SAXO1, SAXO4, SBF1, SBF2, SCIMP, SCIN, SCN1B, SCN2B, SCN8A, SCN9A, SCNN1A, SCRIB, SCYL3, SDCCAG8, SDF4, SEL1L2, SEMA4F, SEPTIN10, SEPTIN11, SEPTIN12, SEPTIN14, SEPTIN2, SEPTIN4, SEPTIN6, SEPTIN7, SEPTIN8, SETX, SGCE, SH2D3C, SH3BGRL3, SH3BP1, SH3GL1, SH3GL2, SH3PXD2A, SH3PXD2B, SH3RF1, SHANK2, SHANK3, SHISA9, SHTN1, SIGMAR1, SIRT2, SLC12A5, SLC18A2, SLC22A14, SLC25A31, SLC2A3, SLC32A1, SLC38A4, SLC38A7
- SLC38A8, SLC39A6, SLC4A10, SLC4A7, SLC5A7, SLC6A1, SLC6A17, SLC6A2, SLC6A3, SLC6A4, SLC7A11, SLC8A2, SLC8A3, SLC9A5, SLC9B1, SLC9B2, SLC9C1, SLITRK2, SMCR8, SMN1, SMO, SNAP29, SNCA, SNTN, SNX1, SNX14, SNX2, SNX5, SNX9, SORBS2, SORCS2, SORD, SPACA9, SPAG16, SPAG17, SPAG4, SPAG6, SPAG8, SPAST, SPATA13, SPATA19, SPATA3, SPATA6, SPATA7, SPEF1, SPEF2, SPG11, SPMIP10, SPMIP11, SPMIP4
- SPMIP5, SPMIP6, SPMIP8, SPMIP9, SPN, SPRY2, SPRY4, SRCIN1, SRGAP2, SSH1, SSNA1, SSX1, SSX2IP, STARD10, STK36, STMN2, STMN3, STMN4, STRC, STRN, STX4, SV2A, SVIL, SWAP70, SYAP1, SYN1, SYNDIG1, SYNJ2, SYNPO, SYT11, SYT7, TANC2, TAOK2, TAPT1, TAS2R4, TAS2R43, TAS2R46, TBC1D10A, TBC1D24, TBC1D31, TBC1D32, TCP11, TCTE1, TCTN1, TCTN2, TEDC1, TEDC2, TEKT1, TEKT2, TEKT3
- TEKT4, TEKT5, TEKTIP1, TEKTL1, TENM2, TENM3, TENM4, TESC, TESK1, TEX55, TH, THEM4, THSD7A, TIAM2, TICAM2, TJP1, TLN1, TLR4, TM4SF19, TMEM107, TMEM108, TMEM138, TMEM151A, TMEM17, TMEM185A, TMEM216, TMEM218, TMEM222, TMEM231, TMEM237, TMEM249, TMEM262, TMEM266, TMEM67, TMEM80, TMEM87A, TNS3, TOGARAM1, TOR1A, TPGS1, TPPP2, TPRG1L, TPRN, TRAF3IP1, TRIM3, TRIM46, TRIM9, TRIO, TRIP10, TRPM1
- TRPM2, TRPV1, TRPV4, TSC22D4, TSHZ3, TSPEAR, TSSK1B, TSSK3, TSSK4, TSSK6, TTBK2, TTC21B, TTC23, TTC29, TTC8, TTLL1, TTLL11, TTLL3, TTLL4, TTLL5, TTLL6, TTLL7, TTLL8, TTLL9, TUBA1A, TUBB3, TUBB4B, TUBD1, TULP3, TWF2, TXNDC15, UBE2Q1, UBXN10, UBXN2A, UMOD, UNC119B, UNC13A, UNC13C, UNC5A, UNC5C, URI1, USH1C, USH1G, USH2A, USP26, USP48, USP9X, VASP, VCAN, VCL
- VEZT, VIL1, VSTM5, WASF2, WASH3P, WDFY3, WDPCP, WDR1, WDR11, WDR19, WDR35, WHRN, WIPF1, WWC1, ZDHHC17, ZFYVE27, ZMYND12, ZNF385A, ZNRF2, ZPR1